Components that determine the establishment and tolerance-inducing capacity of tolerogenic effector DCs
Self-Antigen Presentation by Dendritic Cells in Autoimmunity. Ann-Katrin Hopp, et al. Front Immunol. 2014;5:55. PMC3923158, F2

Components that determine the establishment and tolerance-inducing capacity of tolerogenic effector DCs. (A) DCs expressing high level of anti-inflammatory cytokines (IL-10, TGFβ) and low level of co-stimulatory molecules (DC80/86) show a tolerogenic rather than an immunogenic phenotype. Additionally, the capacity of DCs to express Raldh2 or IDO is associated with tolerance. Furthermore, the activity of several pathways is linked to tDCs, such as metabolic, apoptosis, and NF-κB pathway, or activity of SHP1 and STAT-3. Additionally, the antigen capture and processing machinery (uptake of apoptotic cells, antigen-uptake receptors such as CLRs together with the MHCI and II processing machinery) greatly influence the T-cell inducing and tolerogenic capacity of DCs. (B) A variety of biological substances have an impact on tDC differentiation and function. Cytokines, vitamins, hormones as well as antibodies, thrombomodulin (TM), adrenomedullin (AM), and VIP induce tDCs. (C) The dialog of DCs with other immune cells and stromal cells provides additional checkpoints for the maintenance of tolerance. DC-Treg crosstalk involves the regulation of Treg homeostasis, the activation and induction of Tregs. Tregs, IL-10 expressing B cells, and natural killer T (NKT) cells favor a tDC phenotype. In addition, stromal cells promote tDC differentiation toward IL-10 or nitric oxide (NO) producing regulatory tDCs.

Automatic matches of the figure's words to Homo sapiens gene names (unchecked): CD80, CD86, FAS, STAT3, TNF, VIP
Automatic matches of the figure's words to Mus musculus gene names (unchecked): Cd80, Cd86, Fas, Stat3, Tnf, Vip, ag, tm
